Transport of organic anions

Organism: Homo sapiens
Source: Reactome R-HSA-879518; GO: sodium-independent organic anion transport (GO:0043252)

Part of: SLC-mediated transport of organic anions

Organic anion transporting polypeptides (OATPs) are membrane transport proteins that mediate the sodium-independent transport of a wide range of amphipathic organic compounds including bile salts, steroid conjugates, thyroid hormones, anionic oligopeptides and numerous drugs (Hagenbuch B and Meier PJ, 2004).
Evidence (PubMed): 14579113

Steps (the source gives no order):

1. SLCO1B3 transports ALB:(GCCA, TCCA) from extracellular region to cytosol
A molecule of extracellular glycocholate or taurocholate is transported into the cytosol, mediated by OATP-8 (SLCO1B3) in the plasma membrane. Glycocholate and taurocholate exist in the blood as complexes with serum albumin, and their uptake by OATP-8 must involve disruption of these complexes, but the molecular mechanism coupling disruption and uptake is unknown. In the body, OATP-8 is expressed on the basolateral surfaces of hepatocytes and may play a role in the uptake of glycocholate and taurocholate by the liver under physiological conditions (Kullak-Ublick et al. 2004; Trauner and Boyer 2002).
Reaction: GCCA, TCCA [extracellular region] → GCCA, TCCA [cytosol]
Catalysed by: SLCO1B3 [plasma membrane], bile acid transmembrane transporter activity
Where:
  GCCA, TCCA = any of GCCA, TCCA
  GCCA = glycocholate
  TCCA = taurocholate
Evidence (PubMed): 11159893, 14699511, 12663868
Follows, from another pathway: Efflux of bile salts from enterocytes to portal system by MRP3 (in Recycling of bile acids and salts)
Leads on, in another pathway, to: ABCB11 transports bile salts from cytosol to extracellular region (in Synthesis of bile acids and bile salts via 7alpha-hydroxycholesterol)

2. Transport (influx) of glycocholate and taurocholate by OATP-C
A molecule of extracellular glycocholate (GCCA) or taurocholate (TCCA) is transported into the cytosol, mediated by OATP-C (SLCO1B1) in the plasma membrane. GCCA and TCCA exist in the blood as complexes with serum albumin (ALB), and its uptake by OATP-C must involve disruption of this complex, but the molecular mechanism coupling disruption and uptake is unknown. In the body, OATP-C is expressed on the basolateral surfaces of hepatocytes and may play a role in the uptake of GCCA and TCCA by the liver under physiological conditions (Kullak-Ublick et al. 2004, Trauner & Boyer 2002).
Reaction: GCCA, TCCA [extracellular region] → GCCA, TCCA [cytosol]
Catalysed by: SLCO1B1 [plasma membrane], bile acid transmembrane transporter activity
Evidence (PubMed): 11159893, 10358072, 14699511, 12663868, 10601278
Follows, from another pathway: Efflux of bile salts from enterocytes to portal system by MRP3 (in Recycling of bile acids and salts)
Leads on, in another pathway, to: ABCB11 transports bile salts from cytosol to extracellular region (in Synthesis of bile acids and bile salts via 7alpha-hydroxycholesterol)

3. SLCOs, SLC16A2 transport T3,T4 from extracellular region to cytosol
Three organic anion transporting polypeptides (OATPs; now called solute carrier organic anion transporters, SLCOs) are able to mediate the transport of thyroid hormones, predominantly thyroxine (T4) and triiodothyronine (T3) (Fujiwara et al. 2001). SLCO1B1 (formerly OATP-C), which can also transport bile salts, is mainly expressed in the liver (Abe et al. 1999; Hsiang et al. 1999). SLCO4A1 (formerly OATP-E) is mainly expressed in peripheral tissue and has a broad substrate specificty (Lofthouse et al., 2018). SLCO1C1 (formerly OATP-F) is highly expressed in brain and is also a high affinity thyroid hormone transporter (Pizzagalli et al. 2002).
The monocarboxylate transporter 8 (MCT8, SLC16A2 is also a very active and specific thyroid hormone transporter in its dimeric form (Visser et al. 2009). Defects in SLC16A2 can cause severe X-linked psychomotor retardation. SLC16A2 mutations that inhibite SLC16A2 dimerisation result in defective transport function of SLC16A2 (Fischer et al. 2015).
Reaction: T3,T4 [extracellular region] → T3,T4 [cytosol]
Catalysed by: SLCOs, SLC16A2 dimer [plasma membrane], thyroid hormone transmembrane transporter activity
Where:
  T3,T4 = any of T3, T4
  T3 = 3,3',5-triiodo-L-thyronine zwitterion
  T4 = L-thyroxine zwitterion
  SLCOs, SLC16A2 dimer = any of SLCO1B1, SLCO1C1, SLCO4A1, SLC16A2 dimer
  SLC16A2 dimer = complex of 2 SLC16A2
Evidence (PubMed): 11316767, 19797118, 10358072, 30343886, 10601278, 12351693, 25527620

4. SLCO3A1 isoform 1 has a broad substrate specificity
The human gene SLCO3A1 encodes the organic anion transporting polypeptide D. Several variants are expressed but isoform 1 is ubiquitous and can transport a range of substrates including the prostaglandins E1 and E2, thyroxine and vasopressin (AVP) (Huber RD et al, 2007).
Reaction: SLCO3A1 substrates [extracellular region] → SLCO3A1 substrates [cytosol]
Catalysed by: SLCO3A1-1 [plasma membrane], secondary active transmembrane transporter activity
Where:
  SLCO3A1 substrates = any of PGE1, PGE2, T4, AVP(20-28)
  PGE1 = prostaglandin E1
  PGE2 = prostaglandin E2(1-)
Evidence (PubMed): 16971491

5. SLCO4C1 mediates the transport of digoxin
Digoxin is a commonly prescribed drug for the treatment of heart failure. It is mainly eliminated from the body by the kidneys. Human SLCO4C1 (formerly OATP-H) is the first member of the organic anion transporting polypeptide (OATP) family expressed in human kidney. It is found on the baolateral membrane of the nephron and is thought to be the first step of the transport of digoxin into urine (Mikkaichi T et al, 2004).
Reaction: DIGX [extracellular region] → DIGX [cytosol]
Catalysed by: SLCO4C1 [plasma membrane], secondary active transmembrane transporter activity
Where:
  DIGX = digoxin
Evidence (PubMed): 14993604

6. PGT transports prostaglandins
The human gene SLCO2A1 encodes prostaglandin transporter PGT. It is ubiquitously expressed and can transport the protaglandins PGD2, PGE1, PGE2 and PGF2A (Lu et al. 1996).
Reaction: PGT substrates [extracellular region] → PGT substrates [cytosol]
Catalysed by: SLCO2A1 [plasma membrane], prostaglandin transmembrane transporter activity
Where:
  PGT substrates = any of PGD2, PGE1, PGE2, PGF2a
  PGD2 = prostaglandin D2(1-)
  PGF2a = prostaglandin F2alpha(1-)
Evidence (PubMed): 8787677

7. SLCO1A2 transports
A molecule of extracellular bile salt (glyco- or taurocholate or taurochenodeoxycholate) or bile acid (cholate or chenodeoxycholate) is transported into the cytosol, mediated by OATP-A (SLCO1A2) in the plasma membrane. Bile salts and acids exist in the blood as complexes with serum albumin, and their uptake by OATP-A must involve disruption of this complex, but the molecular mechanism coupling release of a bile salt or acid from albumin to its uptake by OATP-A is unknown. In the body, OATP-A is expressed only at low levels on the basolateral surfaces of hepatocytes and may play only a minor role in the uptake of bile salts and acids by the liver (Kullak-Ublick et al. 2004; Trauner and Boyer 2002).
Reaction: bile salts and acids [extracellular region] → bile salts and acids [cytosol]
Catalysed by: SLCO1A2 [plasma membrane], bile acid transmembrane transporter activity
Where:
  bile salts and acids = any of CCA, GCCA, TCCA, CDCA, GCDCA, TCDCA
  CCA = cholate
  CDCA = chenodeoxycholate
  GCDCA = glycochenodeoxycholate
  TCDCA = taurochenodeoxycholate
Evidence (PubMed): 14699511, 12663868, 7557095
Follows, from another pathway: Efflux of bile salts from enterocytes to portal system by MRP3 (in Recycling of bile acids and salts)
Leads on, in another pathway, to: ABCB11 transports bile salts from cytosol to extracellular region (in Synthesis of bile acids and bile salts via 7alpha-hydroxycholesterol); Cytosolic cholate and chenodeoxycholate are conjugated with Coenzyme A (SLC27A5 BACS) (in Recycling of bile acids and salts)

8. SLCO1B1 transports T3,T4 from extracellular region to cytosol
Three organic anion transporting polypeptides (OATPs; now called solute carrier organic anion transporters, SLCOs) are able to mediate the transport of thyroid hormones, predominantly thyroxine (T4) and triiodothyronine (T3) (Fujiwara et al. 2001). SLCO1B1 (formerly OATP-C), which can also transport bile salts, is mainly expressed in the liver (Abe et al. 1999, Hsiang et al. 1999).
Reaction: T3,T4 [extracellular region] → T3,T4 [cytosol]
Catalysed by: SLCO1B1 [plasma membrane], thyroid hormone transmembrane transporter activity
Evidence (PubMed): 11316767, 10358072, 10601278

9. SLCO2B1 has a narrow substrate specificity
SLCO2B1 (formerly OATP-B) is abundantly expressed in human liver, where it is localized at the basolateral membrane of hepatocytes. It has a narrow substrate range, able to transport bromosulphophthalein (BSP), estrone-3-sulphate and dehydroepiandrosterone-sulphate (DHEAS) (Kullak-Ublick GA et al, 2001).
Reaction: SLCO2B1 substrates [extracellular region] → SLCO2B1 substrates [cytosol]
Catalysed by: SLCO2B1 [plasma membrane], secondary active transmembrane transporter activity
Where:
  SLCO2B1 substrates = any of E1S, BSP, DHEA-SO4
  E1S = estrone 3-sulfate(1-)
  BSP = bromosulfophthalein
  DHEA-SO4 = dehydroepiandrosterone sulfate(1-)
Evidence (PubMed): 11159893

Participating genes (11): AVP, SLC16A2, SLCO1A2, SLCO1B1, SLCO1B3, SLCO1C1, SLCO2A1, SLCO2B1, SLCO3A1, SLCO4A1, SLCO4C1